FLNB (filamin B, beta)
Signalling relations curated in SPIKE. Organism: Homo sapiens.

Interacts with: SMURF2 (Y2H) [PMID 15231748]; FLNA (Y2H) [PMID 12393796, 17145710]; NPHP1 (IP) [PMID 16713569]; NCK1 [PMID 17474147]; FLNB (Y2H) [PMID 12393796]; FLNB (Y2H) [PMID 12393796]; ATF7IP (Y2H) [PMID 15231748]; GRB2 (Y2H) [PMID 17145710, 17474147]; CRK [PMID 17474147]; PLEKHO1 (Y2H) [PMID 18624398]; AHSA1 [PMID 17474147]; PSEN2 (Y2H) [PMID 9437013]; PSEN1 (Y2H) [PMID 9437013]; PLCG1 [PMID 17474147]; PIK3R1 [PMID 17474147]